Regulated entity: SLC35G1
Type: protein
Organism: Homo sapiens
Identifier: Q2M3R5
Protein name: Solute carrier family 35 member G1

Curated causal relations that act on it:
FAM20C (Extracellular serine/threonine protein kinase FAM20C) up-regulates the activity of SLC35G1 by phosphorylation.
  Evidence (PMID 30520731; Homo sapiens): Notably, phosphorylation of Stim1 by Fam20C enhances Stim1 activation and store-operated Ca 2+ entry. We feel that the western blot shows an appropriate range of contrast to support the conclusion that Stim1 can be activated by Fam20C under high calcium conditions.